Category: Centriolar satellite;Cytokinetic bridge;Cytosol
Organism: Homo sapiens
Source: HPA subcellular, additional location

Members (2):
- ATAD5, CYTH4